# Transferred to
EC 1.99.1.7
